Reaction: Malonyl-CoA + 7-O-(beta-D-Apiofuranosyl-1,2-beta-D-glucosyl)-5,7,4'-trihydroxyflavone <-> Coenzyme A + Malonylapiin (SABIO-RK)
Pathways: Flavone and flavonol biosynthesis; Flavonoid biosynthesis
KEGG Reaction: R04618